L-valine biosynthesis in Arthrobacter sp. (strain FB24)

Class: Amino-acid biosynthesis

Sub-pathway: L-valine from pyruvate
Step 2 of 4: Ketol-acid reductoisomerase (NADP(+)), gene ilvC (Arth_2537), UniProt A0JXZ6, EC 1.1.1.86
  (2R)-2,3-dihydroxy-3-methylbutanoate + NADP(+) = (2S)-2-acetolactate + NADPH + H(+) [RHEA:22068]
  (2R,3R)-2,3-dihydroxy-3-methylpentanoate + NADP(+) = (S)-2-ethyl-2-hydroxy-3-oxobutanoate + NADPH + H(+) [RHEA:13493]
  Cofactors: Mg(2+)
  Function: Involved in the biosynthesis of branched-chain amino acids (BCAA). Catalyzes an alkyl-migration followed by a ketol-acid reduction of (S)-2-acetolactate (S2AL) to yield (R)-2,3-dihydroxy-isovalerate. In the isomerase reaction, S2AL is rearranged via a Mg-dependent methyl migration to produce 3-hydroxy-3-methyl-2-ketobutyrate (HMKB). In the reductase reaction, this 2-ketoacid undergoes a metal-dependent reduction by NADPH to yield (R)-2,3-dihydroxy-isovalerate.
  Evidence for the pathway: by sequence model
Step 3 of 4: Dihydroxy-acid dehydratase, gene ilvD (Arth_2540), UniProt A0JXZ9, EC 4.2.1.9
  (2R)-2,3-dihydroxy-3-methylbutanoate => 3-methyl-2-oxobutanoate + H2O [RHEA:24809]
  (2R,3R)-2,3-dihydroxy-3-methylpentanoate => (S)-3-methyl-2-oxopentanoate + H2O [RHEA:27694]
  Cofactors: [2Fe-2S] cluster, Mg(2+)
  Evidence for the pathway: by sequence model
